A KEGG ortholog group

## Diseases
- Persistent truncus arteriosus (H01736)

## Functional classification
- KEGG Orthology (KO) > Brite Hierarchies > Protein families: genetic information processing > Transcription factors
- Transcription factors > Eukaryotic type > Helix-turn-helix > Homeo domain ANTP: NKL

Name of this ortholog: homeobox protein Nkx-2.6
KEGG ortholog K09346
Symbol: NKX2-6

## Genes in model organisms
- Homo sapiens (human): NKX2-6
- Mus musculus (house mouse): Nkx2-6
- Rattus norvegicus (rat): Nkx2-6

## References
- Tanaka M et al. Nkx2.5 and Nkx2.6, homologs of Drosophila tinman, are required for development of the pharynx. Mol Cell Biol 21:4391-8 (2001) doi:10.1128/MCB.21.13.4391-4398.2001
